Drug: Sitagliptin and ipragliflozin
KEGG drug D11064
Also called: Sujanu (TN)

Properties:
* Component: (Sitagliptin phosphate | Sitagliptin | Sitagliptin phosphate), (Ipragliflozin | Ipragliflozin L-proline)

Efficacy:
* Antidiabetic

Metabolism:
* Enzyme: UGT2B7

Class:
* Antidiabetic agent
* DG02044  Hypoglycemic agent
* DG03035  Combination of DPP-4 inhibitor and SGLT2 inhibitor
* Metabolizing enzyme substrate
* DG02924  UGT substrate
* DG03190  UGT2B7 substrate

Classification:
* Therapeutic category of drugs in Japan > 3  Agents affecting metabolism > 39  Other agents affecting metabolism > 396  Antidiabetic agents > 3969  Others
* Drug groups > Antidiabetic agent > DG02044  Hypoglycemic agent > DG03035  Combination of DPP-4 inhibitor and SGLT2 inhibitor
* Drug groups > Metabolizing enzyme substrate > DG02924  UGT substrate > DG03190  UGT2B7 substrate
* Drug classes > Antidiabetic agent > DG02044  Hypoglycemic agent
* Drug metabolizing enzymes and transporters [br08309.html] > Drug metabolizing enzymes

Comment:
* Ipragliflozin is primarily metabolized by UGT2B7.
* Therapeutic category: 3969
* Product: D11064<JP>

Cross-references:
* PubChem: 375581011
